Copper Sulfate
Ctenopharyngodon idella, Comparative Toxicogenomics Database, MeSH D019327

Copper Sulfate results in decreased expression of mRNA:
- ACACA, CPT1A, FASN, SREBF1 (PMID 24854705)

Copper Sulfate affects the expression of mRNA:
- LIPEA, PPARAA (PMID 24854705)

Interactions in context:
- Sodium Selenite inhibits the reaction [Copper Sulfate results in decreased expression of ACACA mRNA] (PMID 24854705)
- Sodium Selenite inhibits the reaction [Copper Sulfate results in decreased expression of CPT1A mRNA] (PMID 24854705)
- Sodium Selenite inhibits the reaction [Copper Sulfate results in decreased expression of FASN mRNA] (PMID 24854705)
- Sodium Selenite affects the reaction [Copper Sulfate affects the expression of LIPEA mRNA] (PMID 24854705)
- Sodium Selenite affects the reaction [Copper Sulfate affects the expression of PPARAA mRNA] (PMID 24854705)
- Sodium Selenite inhibits the reaction [Copper Sulfate results in decreased expression of SREBF1 mRNA] (PMID 24854705)

Effects on cell and tissue processes:
- Copper Sulfate results in increased carnitine shuttle, in Hepatocytes (PMID 24854705)
- Sodium Selenite inhibits the reaction [Copper Sulfate results in increased carnitine shuttle], in Hepatocytes (PMID 24854705)
- Copper Sulfate results in increased NADPH regeneration, in Hepatocytes (PMID 24854705)
- Sodium Selenite promotes the reaction [Copper Sulfate results in increased NADPH regeneration], in Hepatocytes (PMID 24854705)
- Copper Sulfate results in increased pentose-phosphate shunt, oxidative branch, in Hepatocytes (PMID 24854705)
- Sodium Selenite promotes the reaction [Copper Sulfate results in increased pentose-phosphate shunt, oxidative branch], in Hepatocytes (PMID 24854705)
- Copper Sulfate results in increased positive regulation of cell death, in Hepatocytes (PMID 24854705)
- Copper Sulfate results in increased positive regulation of malate dehydrogenase (decarboxylating) (NADP+) activity, in Hepatocytes (PMID 24854705)
- Sodium Selenite promotes the reaction [Copper Sulfate results in increased positive regulation of malate dehydrogenase (decarboxylating) (NADP+) activity], in Hepatocytes (PMID 24854705)
- Copper Sulfate affects regulation of triglyceride metabolic process, in Hepatocytes (PMID 24854705)
- [Copper Sulfate affects regulation of triglyceride metabolic process] which results in increased abundance of Triglycerides, in Hepatocytes (PMID 24854705)
- Sodium Selenite inhibits the reaction [[Copper Sulfate affects regulation of triglyceride metabolic process] which results in increased abundance of Triglycerides], in Hepatocytes (PMID 24854705)
